A drug group

## Class
* Antineoplastic
* DG03133  Histone deacetylase inhibitor

The drug group described above: Quisinostat
KEGG drug group DG01407

## Members
* D10321  Quisinostat (USAN/INN)
* D10322  Quisinostat hydrochloride (USAN)
